Relations of Homo sapiens ATP5MF in Recon X, through Pathway Commons
Pathway Commons derived these pairs by rule from the database's reactions. Any PMIDs belong to those reactions, and may not test the pair.

ATP5MF catalyses a step that follows the step catalysed by AK2 [PMID 195572, 8843353, 9434148, 11485571, 11959398, 12110673 and 1 more]; AK3 [PMID 11485571, 11959398, 12110673, 15528193]; NME4 [PMID 9098850, 9099850, 11959398, 12110673, 15528193].
ATP5MF catalyses a step that precedes the step catalysed by NME4 [PMID 9098850, 9099850, 11959398, 12110673, 15528193].
ATP5MF controls consumption of ADP [PMID 11959398, 12110673, 15528193]; hydrogenphosphate [PMID 11959398, 12110673, 15528193].
ATP5MF controls production of ATP(4-) [PMID 11959398, 12110673, 15528193].
ATP5MF is in a complex with ATP5F1A [PMID 12110673, 14681455, 25938092, 26297831]; ATP5F1B [PMID 12110673, 14681455, 25938092, 26297831]; ATP5F1C [PMID 12110673, 14681455, 25938092, 26297831]; ATP5F1D [PMID 12110673, 14681455, 25938092, 26297831]; ATP5F1E [PMID 12110673, 14681455, 25938092, 26297831]; ATP5MC1 [PMID 12110673, 14681455, 25938092, 26297831]; ATP5MC2 [PMID 14681455, 25938092, 26297831]; ATP5MC3 [PMID 14681455, 25938092, 26297831]; ATP5ME [PMID 12110673, 14681455, 25938092, 26297831]; ATP5MG [PMID 12110673, 14681455, 25938092, 26297831]; ATP5PB [PMID 12110673, 14681455, 25938092, 26297831]; ATP5PD [PMID 12110673, 14681455, 25938092, 26297831]; ATP5PF [PMID 12110673, 14681455, 25938092, 26297831]; NSF.